Pathway figure: HIF-VEGF axis and Notch signaling cooperatively regulate endothelial specification
Paper: The Role of a Neurovascular Signaling Pathway Involving Hypoxia-Inducible Factor and Notch in the Function of the Central Nervous System. Seunghee Kim, et al. Biomol Ther (Seoul). 2020 Jan;28(1):45-57. PMC6939687, F1

Caption: HIF-VEGF axis and Notch signaling cooperatively regulate endothelial specification. (A) In hypoxia regions, HIF-1α can be upregulated in ECs and astrocytes, leading to enhanced VEGF-A secretion. All ECs become activated by VEGF-A stimulation to express Notch and Dll4. (B) Notch signaling induces lateral inhibition and gives rise to nonuniform population of ECs in the presence of VEGF-A stimulation. Stalk cells are subject to enhanced Notch signaling, which represses VEGFR2 transcription, while stimulating the expression of the decoy receptor, soluble VEGFR1 (sVEGFR1). Tip cells receive a low Notch signal, allowing for high VEGFR2 and low sVEGFR1.
